Type: protein
Organism: Homo sapiens

Curated causal relations that act on it:
1. 5-(1,1-Dimethylheptyl)-2-[5-hydroxy-2-(3-hydroxypropyl)cyclohexyl]phenol (chemical) up-regulates the activity of [this protein] by chemical activation.
  Evidence (PMID 31160049; Homo sapiens, HEK-293A cell; Ligand-GPCR dataset): Here we systematically quantified ligand-induced interactions between 148 GPCRs and all 11 unique G alpha subunit C-termini. For each receptor, we probed chimeric G alpha subunit activation via a transforming growth factor-alpha (TGF alpha) shedding response in HEK293 cells lacking endogenous Gq/11- and G12/13- signaling.   We defined positive coupling if any member of the subfamily scored LogRAi ≥ -1 and negative coupling if all of the members scored LogRAi < -1 (Figure 3A-B). ROC analysis gives AUC = 0.78 (Figure S4A) when considering high-confidence known coupling data and suggested a threshold of LogRAi ≥ -1.0 for defining true couplings.   The score associated to this interaction has a LogRAi ≥ -1.0.
2. Delta(9)-tetrahydrocannabinol (small molecule) up-regulates the activity of [this protein] by chemical activation.
  Evidence (PMID 29751001; Homo sapiens, brain): Endocannabinoids (eCBs) are the body's natural agonists for cannabinoid receptors (G protein-coupled CB1 and CB2) that also recognize Δ9-tetrahydrocannabinol (Δ9-THC), the psychoactive component of marijuana.
3. episterol ester (small molecule) up-regulates the activity of [this protein] by chemical activation.
  Evidence (PMID 29751000; Homo sapiens, brain): 2-AG is an endocannabinoid that activates the cannabinoid CB1 receptor.
4. Org 27569 (chemical) down-regulates [this protein] by chemical inhibition.
  Evidence (Other; Homo sapiens; Selleck)

Regulated entity: CNR1
Identifier: P21554
Protein name: Cannabinoid receptor 1